Caption: Schematic representation of the pathway by which milrinone (MRN)-loaded human serum albumin (HSA) nanoparticles exert their effects on cardiomyocytes. MRN-loaded HSA nanoparticles conjugated with angiotensin II (indicated by light blue circles) can enter the heart either via receptor-mediated transcellular transcytosis through angiotensin II type 1 (AT1) receptors (indicated by blue ellipses) or via paracellular passive diffusion through disrupted tight junctions between capillary endothelial cells. Once released in the heart, MRN may diffuse passively into cardiomyocytes. Alternatively, MRN may be released from endosomes into the cytosol after receptor-mediated endocytosis of angiotensin II–modified MRN-loaded HSA nanoparticles via AT1 receptors, although the mechanism of endosomal escape remains to be elucidated. MRN functions as a phosphodiesterase 3 (PDE3) inhibitor, preventing the hydrolysis of cyclic adenosine monophosphate (cAMP) into AMP. The accumulation of cAMP activates protein kinase A (PKA), which regulates cardiac contraction by modulating Ca2+ concentrations through sarcoplasmic reticulum Ca2+-ATPase (SERCA2a) and ryanodine receptor 2 (RyR2). Calcium uptake from the cytosol into the sarcoplasmic reticulum (SR) occurs via SERCA2a, whereas calcium release from the SR into the cytosol is mediated by RyR2. As a result, MRN induces mild enhancement of cardiac contraction. MRN is indicated by a red circle, and PDE3 is indicated by a magenta ellipse
Paper: Nanoparticle-Based Targeted Drug Delivery Methods for Heart-Specific Distribution in Cardiovascular Therapy. Toshihiko Tashima, et al. Pharmaceutics. 2025 Nov;17(11). PMC12655773, F6
Pathway figure: Pathway by which milrinone (MRN)-loaded human serum albumin (HSA) nanoparticles exert their effects on cardiomyocytes
